MYH2 (myosin, heavy chain 2, skeletal muscle, adult)
Signalling relations curated in SPIKE. Organism: Homo sapiens.

- Member of: MHC (family)
- Interacts with: UBAC1 (IP) [PMID 17353931]